Relations of Homo sapiens pppGp(2'->5')A(5-) in HumanCyc, through Pathway Commons
Pathway Commons derived these pairs by rule from the database's reactions. Any PMIDs belong to those reactions, and may not test the pair.

pppGp(2'->5')A(5-) is produced from ATP(4-); GTP(4-).
pppGp(2'->5')A(5-) is used to produce 2'-3'-cGAMP(2-).